Pathway figure: Canonical Hh signaling pathway
Paper: Cross-Talk between Wnt and Hh Signaling Pathways in the Pathology of Basal Cell Carcinoma. Felicite K. Noubissi, et al. Int J Environ Res Public Health. 2018 Jul;15(7):1442. PMC6069411, F1
Text mining of the figure suggests these Homo sapiens genes: SMO, SUFU, GSK3B, GLI2

Caption: The canonical Hh signaling pathway. GLI 3R; GLI 3 repressor; GLI 1/2-A; GLI 1 and 2 activators [,].
